Trifolirhizin
KEGG compound C10538
Also called: (-)-Maackiain 3-O-glucoside

[Properties]
- Formula: C22H22O10
- Exact mass: 446.1213
- Mol weight: 446.40

[Reactions]
- (-)-Maackiain + UDP-glucose <=> Trifolirhizin + UDP (R07753, EC 2.4.1.170)
- Trifolirhizin + Malonyl-CoA <=> (-)-Maackiain-3-O-glucosyl-6''-O-malonate + CoA (R07754, EC 2.3.1.115)
- (-)-Maackiain-3-O-glucosyl-6''-O-malonate <=> Trifolirhizin (R07755)
- Trifolirhizin <=> (-)-Maackiain (R07756)

[Pathways]
- Isoflavonoid biosynthesis (map00943)

[Classification]
- Lipids > PK  Polyketides > PK12 Flavonoids > PK1207 Pterocarpans
- Phytochemical compounds > Flavonoids > Isoflavonoids > Pterocarpans

[Cross-references]
- CAS: 6807-83-6
- PubChem: 12721
- LIPIDMAPS: LMPK12070033
- KNApSAcK: C00010186
- NIKKAJI: J20.549D
